Organism: Plasmodium berghei
Source: iPTMnet
Note: the organism is that of the substrates

Substrates (phosphorylation sites) (1):
- eIF2alpha: S59 (UniProt); PMID 20584882

Enzyme: eIK1
